OR10J5 (olfactory receptor, family 10, subfamily J, member 5)
Signalling relations curated in SPIKE. Organism: Homo sapiens.

- Member of: Olfactory receptors-F10 (family)